Indoleamine
KEGG compound C01819
Also called: Indolamine

Properties:
* Formula: C8H8N2
* Exact mass: 132.0687
* Mol weight: 132.1625

Cross-references:
* CAS: 56480-48-9
* PubChem: 4943
* ChEBI: 28626
* NIKKAJI: J83.297I
